polymethylated quercetin glucoside biosynthesis I-quercetin series (Chrysosplenium)

Organisms with evidence: Chrysosplenium americanum
Source: PlantCyc 17.0

Identifier: PWY-7150
Pathway class: Flavonol Biosynthesis
Part of: superpathway of polymethylated quercetin/quercetagetin glucoside biosynthesis (Chrysosplenium)
Linked pathways: 3-O-methylquercetin -> methylquercetin biosynthesis; 3,7,4'-trimethylquercetagetin -> polymethylated quercetin glucoside biosynthesis II-quercetagetin series (Chrysosplenium); 3,7-dimethylquercetin -> polymethylated quercetin glucoside biosynthesis II-quercetagetin series (Chrysosplenium)
Expected taxonomic range: Gunneridae
References: PMID 3994393, 3415239, 3994394, 16663104, 6236078, 9002616, 9747535

Summary:
Chrysosplenium americanum, a small semi-aquatic herb of the Saxifragaceae family does not biosynthesize lignins but accumulates a number of tri- to tetramethylated quercetin glucosides (this pathway) and tri- to pentamethylated quercetagetin glucosides (see polymethylated quercetin glucoside biosynthesis II - quercetagetin series (Chrysosplenium)) instead. The elucidation of the two pathways which includes the identification and characterization of five O-methyltransferases, two O-glucosyltransferases and one 2-oxoglutarate-dependent dioxygenase has been accomplished by Ragai K. Ibrahim and colleagues (reviewed in ). Only two 2'-hydroxy derived polymethylated quercetin glucosides, i.e. 3,6,7,4'-tetramethylquercetagetin and 3,7,3',4'-tetramethylquercetin 2'-O-β-D-glucoside representing the final products of this pathway, are found in Chrysosplenium whereas the intermediate precursors do not accrue to any detectable amount. The biosynthesis of these intermediates had to be investigated in detail in in vitro experiments. The formation of the polymethylated quercetin glucosides are carried out in a coordinated and highly ordered sequence. The catalytic properties obtained from in vitro characterization of quercetin 3-O-methyltransferase (see methylquercetin biosynthesis), 3-quercetin 7-O-methyltransferase [PMID 3994393] [PMID 3415239] and 3,7-dimethylquercetin 4'-O-methyltransferase [PMID 3994393] [PMID 3994394] strongly point to the ordained methylation sequence: quercetin - 3-O-methylquercetin - 3,7-dimethylquercetin - 3,7,4'-trimethylquercetin. 3,7-Dimethylquercetin is the main metabolite from which the quercetagetin derived glucoside series branches off but 3,7,4'-trimethylquercetin is also accepted by the 6-hydroxylase, hence channeling partial methylated quercetin derivatives into the polymethylated quercetagetin glucoside biosynthetic pathway. All of the above enzymes are highly substrate- and position-specific catalyzing only the corresponding A-, (3, 7) and B-ring (4') positions and exclusively accept either the unmethylated or the respective mono- or dimethylated flavonols. The further metabolism of the partial methylated quercetins involves a yet to be determined monooxygenase which introduces the 2'-hydroxy group to the B-ring yielding 2'-hydroxy 3,7,4'-trimethylquercetin. The final products of the pathway are catalyzed by a sequence of a position-specific 2'-O-glucosyltransferase [PMID 16663104] [PMID 6236078] followed by a 3'-O-specific methyltransferase [PMID 9002616] [PMID 9747535] or a sequence which goes the other way around. The final polymethylated glucosides of quercetin could be localized in the cell walls of leaf epidermal and mesophyll cells utilizing immunofluorescence, immunogold labeling and electron microscope observations. Immunogold labeling was also employed to pinpoint the location of the 2'-O-glucosyltransferase to the periplasmic region of cells, which appears to be loosely associated with membrane structures and vesicles of ER. The highly coordinated and stepwise sequence of methylation, hydroxylation and glucosylation of the pathway as well as the location of final products prompted the proposal of a multienzyme system. This multienzyme complex is localized at the ER where the pathway is executed and from which vesicles transport and eventually excrete the final products into or near the cell wall. Note regarding the numbering of the B-ring The usual consecutive numeration of the C-atoms of the B-ring is clockwise, starting on the C-atom connected to the side-chain. The 3'- and 5'-position are similar as they are both in meta-position to the side-chain. However, when the 2'-position is substituted the 3'-position is often designated as 5'-position in the literature. In order to maintain consistency and to avoid confusion all compounds and enzymes of the pathway are depicted and named according to the consecutive, clockwise numeration of the B-ring whether or not the 2'-position is substituted, i.e. 3' is not replaced by 5' in neither structure nor naming.

Steps:
1. S-adenosyl-L-methionine + 3-O-methylquercetin => S-adenosyl-L-homocysteine + 3,7-dimethylquercetin (EC 2.1.1.82; 2.1.1.82-RXN)
   enzyme: 3-methylquercetin 7-O-methyltransferase [Solanum habrochaites], encoded by MOMT2; evidence: PMID 21343428. Note: Utilizing a bioinformatics approach by screening a trichome EST library from secreting and storage glands of Solanum habrochaites a flavonol 7/4'-methyltransferase (MOMT2) was identified and biochemically characterized. The cDNA encoding the flavonol 7/4'-methyltransferase was expressed in Escherichia coli, purified to near homogeneity and its catalytic data obtained in assays with a collection of non-methylated and partially methylated flavonols. MOMT2 was able to methylate the 7-position of myricetin to form 7-O-methylmyricetin The utilization of 3-O-methylmyricetin to yield the important intermediate 3,7-dimethylmyricetin could not be tested as the compound was not available. However MOMT2 accepted 3-O-methylquercetin generating 3,7-dimethylquercetin which indicates the catalytic capability to also catalyze the formation of 3,7-dimethylmyricetin. With less efficiency MOMT2 catalyzed the formation of 3',4'-dimethylmyricetin, 7,3',4',5'-tetramethylmyricetin and 7,3',5'-trimethylmyricetin when the corresponding precursors laricitrin, 3',4',5'-trimethylmyricetin and syringetin were used in the assays. In the quercetin series of potential substrates MOMT2 also catalyzed the 7-position of quercetin yielding rhamnetin. With comparable high efficiency the formation of 7,4'-dimethylquercetin from rhamnetin was carried out. With lower catalytic efficiency isorhamnetin was methylated at the 4'-position to yield 3',4'-dimethylquercetin. When kaempferol was used as substrate the 4'-position on the C-ring was methylated forming kaempferide which was then further methylated at the 7-position (A-ring) to form 7,4'-dimethylkaempferol. The overall lower in vitro turnover rates of MOMT2 compared to MOMT1 was discussed as an indication for a possible rate limiting function of OMT2 in the pathway. According to this methylation pattern MOMT2 was classified as 7/4'-methyltransferase. The flavonol 7/4'-methyltransferase was active without Mg2+ or Mn2+. MOMT2 was only found in trichomes of Solanum habrochaites and was 2 to 4 fold higher expressed in secreting glands (type 1/4 glands) than in storage glands (type 6 glands).
   enzyme: 3-methylquercetin 7-O-methyltransferase [Chrysosplenium americanum], gene not recorded; inhibited by N-ethylmaleimide, Cu2+, S-adenosyl-L-homocysteine (noncompetitive), Co2+, p-chloromercuribenzoate, Ca2+, 3,7-dimethylquercetin (noncompetitive), Zn2+; evidence: PMID 3994393, 3415239. Note: The partially purified O-methyltransferase from Chrysosplenium americanum was found to catalyze the O-methylation of 3-O-methylquercetin at the 7-position (A-ring). The enzyme exhibited strict position specificity for position 7 of 3-O-methylquercetin and did not accept non-methylated flavonols or other mono-, di-, or trimethylated flavonols. This strongly indicates that the 3-O-methylquercetin 7-O-methyltransferase catalyzes the second step in the sequential (poly)methylation of quercetin in Chrysosplenium americanum. The kinetic data obtained with a 700fold purified enzyme fits an ordered bi bi reaction mechanism with S-adenosyl-L-methionine and S-adenosyl-L-homocysteine as the leading reaction partners. In contrast to the 6-O-, and 4'-O-methyltransferase the 7-O-methyltransferase is not inhibited by its own substrate.
2. S-adenosyl-L-methionine + 3,7-dimethylquercetin => H+ + 3,7,4'-trimethylquercetin + S-adenosyl-L-homocysteine (EC 2.1.1.83; 2.1.1.83-RXN)
   enzyme: 3,7-dimethylquercetin 4'-O-methyltransferase [Chrysosplenium americanum], gene not recorded; inhibited by 3,7,4'-trimethylquercetin (noncompetitive), N-ethylmaleimide, p-chloromercuribenzoate, S-adenosyl-L-homocysteine (uncompetitive); evidence: PMID 3994393, 3994394. Note: Chrysosplenium americanum plants were used to identify, isolate and partially purify a 4'-O-methyltransferase involved in the sequential polymethylation of quercetin. The 4'-O-methyltransferase was able to methylate the 4'-position (B-ring) of both 3,7-dimethylated quercetin and its 6-hydroxy analog quercetagetin yielding 3,7,4'-trimethylquercetin and 3,7,4'-trimethylquercetagetin. The 4'-O-methylation is considered a follow up step in the methylation sequence after the 7-position of 3-O-methylquercetin (quercetin series) and the introduction of hydrogen to the 6-position forming 3,7-dimethylquercetagetin (quercetagetin series) has been accomplished. The reaction mechanism was derived from kinetic data and proposed to be a sequential ordered reaction mechanism with S-adenosyl-L-methionine and S-adenosyl-L-homocysteine as leading reaction partners.
3. 3,7,4'-trimethylquercetin + dioxygen + NADPH + H+ => 2'-hydroxy 3,7,4'-trimethylquercetin + NADP+ + H2O (EC 1.14.13; RXN-13840)
   no enzyme is linked to this step in the database
4. S-adenosyl-L-methionine + 2'-hydroxy 3,7,4'-trimethylquercetin => 2'-hydroxy 3,7,3',4'-tetramethylquercetin + S-adenosyl-L-homocysteine + H+ (EC 2.1.1; RXN-13841)
   enzyme: 2'-hydroxy-3,7,4'-trimethylquercetin 3'-O-methyltransferase [Chrysosplenium americanum], encoded by fomt1; inhibited by Ni2+, p-chloromercuribenzoate; evidence: PMID 9002616, 9747535, 15499381. Note: The cDNA encoding a methylquercetin/quercetagetin 3'/5'-O-methyltransferase has been obtained from a cDNA library of Chrysosplenium americanum shoot tips. The cDNA was expressed in Escherichia coli, the resulting protein partially purified and characterized with regard to molecular function and catalytic properties. It could be demonstrated that the methylquercetin/quercetagetin 3'/5'-O-methyltransferase (fomt1) catalyzed the methylation of the 3'-position (B-ring) of partially methylated flavonols with strict position-specificity. Out of the available polymethylated quercetin derivatives the methylquercetin/quercetagetin 3'/5'-O-methyltransferase 3'-O-methylated 3,7,4'-trimethylquercetin and 2'-hydroxy 3,7,4'-trimethylquercetin forming 3,7,3',4'-tetramethylquercetin and 2'-hydroxy 3,7,3',4'-tetramethylquercetin, respectively. In addition, the polymethylated quercetagetin substrates 3,6,7,4'-tetramethylquercetagetin and 2'-hydroxy 3,6,7,4'-tetramethylquercetagetin were suitable substrates for fomt1 to yield the 3'-O-methylated products 3,6,7,3',4'-pentamethylquercetagetin and 2'-hydroxy 3,6,7,3',4'-pentamethylquercetagetin. Although the latter two compounds are considered 'artificial' it was considered possible that an alternate 3'-methylation step exists in the plant that precedes the 2'-glucosylation which is thought to produce the native substrate for the 3'-O-methylation. However, the recombinant enzyme does not accept 2'-hydroxy 3,6,7,4'-tetramethylquercetagetin 3'-O-β-D-glucoside which may indicate flexibility of the pathway beyond its currently known scope and point to the existence of alternate routes within the polymethylation grid. The molecular weight determined by gel filtration indicated the existence of an dimer (78 kDa). However, there are no current data available to confirm the existence of a dimeric OMT which is in contrast to the other monomeric OMT's found in Chrysosplenium. Further experiments have shown that the methylquercetin/quercetagetin 3'/5'-O-methyltransferase was an active monomeric enzyme with a molecular weight of 43 kDa. The importance of Ser 286 with regard to enzyme activity and cosubstrate-binding has been highlighted by replacing Ser 286 with various other amino acid residues which resulted in complete loss of activity towards flavonol substrates. It has been proposed that Ser 286 plays a role in maintaining the functionality of S-adenosyl-L-methionine binding site and active site of the enzyme.
5. UDP-α-D-glucose + 2'-hydroxy 3,7,3',4'-tetramethylquercetin => 3,7,3',4'-tetramethylquercetin 2'-O-β-D-glucoside + UDP + H+ (EC 2.4.1; RXN-13876)
   enzyme: 2'-hydroxy 3,7,3',4'-tetramethylquercetin 2'-O-glucosyltransferase [Chrysosplenium americanum], gene not recorded (protein flavonol 2'-O-glucosyltransferase); inhibited by Cu2+, Zn2+, mercuriphenyl acetate, Fe2+, p-chloromercuribenzoate, 3,7,3',4'-tetramethylquercetin 2'-O-β-D-glucoside (noncompetitive), N-ethylmaleimide; evidence: PMID 16663104, 6236078. Note: A flavonol glucosyltransferase identified from Chrysosplenium americanum was partially purified and its molecular function determined. The flavonol glucosyltransferase was highly substrate and position specific and glucosylated exclusively the 2'-position (B-ring) of 2'-hydroxy 3,7,4'-trimethylquercetin (80% relative activity) and 2'-hydroxy 3,7,3',4'-tetramethylquercetin (100%) to yield 3,7,4'-trimethylquercetin 2'-O-β-D-glucoside and 3,7,3',4'-tetramethylquercetin 2'-O-β-D-glucoside, respectively. The flavonol 2'-O-glucosyltransferase was first not separable from the co-eluting flavonol 3'-O-glucosyltransferase. However, both activities could later be resolved by utilizing a combination of UDP-glucuronic acid agarose and dye ligand affinity chromatography on a FPLC-system. The kinetic parameter of the glucosyltransgerase reaction was determined to follow an ordered bi-bi mechanism with UDP-α-D-glucose being the first substrate to bind and UDP the last product released from the enzyme-substrate complex. Although the formed glucosides feedbacks to the reaction in a noncompetitive manner their Ki is so high (mM range) compared to the low Km (uM range) that the reaction is not inhibited which coincides with the accumulation of the respective glucosides in Chrysosplenium tissues. The localization of the flavonol 2'-O-glucosyltransferase could be pinpointed to the periplasmatic region of the cell utilizing the immunogold labeling technique. It was also suggested that both the flavonol 2'- and 3'-O-glucosyltransferases are loosely associated with membrane structures which transport and eventually sequester the final glucosidic products into or near the cell wall
6. UDP-α-D-glucose + 2'-hydroxy 3,7,4'-trimethylquercetin => 3,7,4'-trimethylquercetin 2'-O-β-D-glucoside + UDP + H+ (EC 2.4.1; RXN-13845)
   enzyme: 2'-hydroxy 3,7,4'-trimethylquercetin 2'-O-glucosyltransferase [Chrysosplenium americanum], gene not recorded (protein flavonol 2'-O-glucosyltransferase); inhibited by Cu2+, N-ethylmaleimide, p-chloromercuribenzoate, mercuriphenyl acetate, 3,7,4'-trimethylquercetin 2'-O-β-D-glucoside (noncompetitive), Fe2+, Zn2+; evidence: PMID 16663104, 6236078. Note: A flavonol glucosyltransferase identified from Chrysosplenium americanum was partially purified and its molecular function determined. The flavonol glucosyltransferase was highly substrate and position specific and glucosylated exclusively the 2'-position (B-ring) of 2'-hydroxy 3,7,4'-trimethylquercetin (80% relative activity) and 2'-hydroxy 3,7,3',4'-tetramethylquercetin (100%) to yield 3,7,4'-trimethylquercetin 2'-O-β-D-glucoside and 3,7,3',4'-tetramethylquercetin 2'-O-β-D-glucoside, respectively. The flavonol 2'-O-glucosyltransferase was first not separable from the co-eluting flavonol 3'-O-glucosyltransferase. However, both activities could later be resolved by utilizing a combination of UDP-glucuronic acid agarose and dye ligand affinity chromatography on a FPLC-system. The kinetic parameter of the glucosyltransgerase reaction was determined to follow an ordered bi-bi mechanism with UDP-α-D-glucose being the first substrate to bind and UDP the last product released from the enzyme-substrate complex. Although the formed glucosides feedbacks to the reaction in a noncompetitive manner their Ki is so high (mM range) compared to the low Km (uM range) that the reaction is not inhibited which coincides with the accumulation of the respective glucosides in Chrysosplenium tissues. The localization of the flavonol 2'-O-glucosyltransferase could be pinpointed to the periplasmatic region of the cell utilizing the immunogold labeling technique. It was also suggested that both the flavonol 2'- and 3'-O-glucosyltransferases are loosely associated with membrane structures which transport and eventually sequester the final glucosidic products into or near the cell wall
   follows step 3
7. S-adenosyl-L-methionine + 3,7,4'-trimethylquercetin 2'-O-β-D-glucoside => 3,7,3',4'-tetramethylquercetin 2'-O-β-D-glucoside + H+ + S-adenosyl-L-homocysteine (EC 2.1.1; RXN-13846)
   enzyme: 3,7,4'trimethylquercetin 2'-O-glucoside 3'-O-methyltransferase [Chrysosplenium americanum], gene not recorded (protein methyl-quercetin/quercetagetin glucoside 2'/3'-Omethyltransferase); inhibited by N-ethylmaleimide, mercuriphenyl acetate, Zn2+. Note: An position-specific O-methyltransferase catalyzing the 3'-position (B-ring) of 3,7,4'-trimethylquercetin 2'-O-β-D-glucoside and the 2'-position (B-ring) of 2'-hydroxy 3,6,7,4'-tetramethylquercetagetin 3'-O-β-D-glucoside yielding 3,7,3',4'-tetramethylquercetin 2'-O-β-D-glucoside and 3,6,7,2',4'-pentamethylquercetagetin 3'-O-β-D-glucoside, respectively has been partially purified from Chrysosplenium americanum. The methyl-quercetin/quercetagetin glucoside 2'/3'-Omethyltransferase only accepted the partially methylated quercetin/quercetagetin glucosides but not their aglycones or any other non-glucosylated flavonol methyl derivatives. The 2'/3'-OMT did not require Mg2+ for enzymatic activity. The 2' and 3'-OMT activities could not be separated but it has been indicated that two different enzymes might be involved in the 2' and 3'-position methylation of the flavonol B-ring.
8. S-adenosyl-L-methionine + 3,7,4'-trimethylquercetin => 3,7,3',4'-tetramethylquercetin + S-adenosyl-L-homocysteine + H+ (EC 2.1.1; RXN-13838)
   enzyme: 3,7,4'-trimethylquercetin 3'-O-methyltransferase [Chrysosplenium americanum], encoded by fomt1; inhibited by p-chloromercuribenzoate, Ni2+; evidence: PMID 9002616, 9747535, 15499381. Note: The cDNA encoding a methylquercetin/quercetagetin 3'/5'-O-methyltransferase has been obtained from a cDNA library of Chrysosplenium americanum shoot tips. The cDNA was expressed in Escherichia coli, the resulting protein partially purified and characterized with regard to molecular function and catalytic properties. It could be demonstrated that the methylquercetin/quercetagetin 3'/5'-O-methyltransferase (fomt1) catalyzed the methylation of the 3'-position (B-ring) of partially methylated flavonols with strict position-specificity. Out of the available polymethylated quercetin derivatives the methylquercetin/quercetagetin 3'/5'-O-methyltransferase 3'-O-methylated 3,7,4'-trimethylquercetin and 2'-hydroxy 3,7,4'-trimethylquercetin forming 3,7,3',4'-tetramethylquercetin and 2'-hydroxy 3,7,3',4'-tetramethylquercetin, respectively. In addition, the polymethylated quercetagetin substrates 3,6,7,4'-tetramethylquercetagetin and 2'-hydroxy 3,6,7,4'-tetramethylquercetagetin were suitable substrates for fomt1 to yield the 3'-O-methylated products 3,6,7,3',4'-pentamethylquercetagetin and 2'-hydroxy 3,6,7,3',4'-pentamethylquercetagetin. Although the latter two compounds are considered 'artificial' it was considered possible that an alternate 3'-methylation step exists in the plant that precedes the 2'-glucosylation which is thought to produce the native substrate for the 3'-O-methylation. However, the recombinant enzyme does not accept 2'-hydroxy 3,6,7,4'-tetramethylquercetagetin 3'-O-β-D-glucoside which may indicate flexibility of the pathway beyond its currently known scope and point to the existence of alternate routes within the polymethylation grid. The molecular weight determined by gel filtration indicated the existence of an dimer (78 kDa). However, there are no current data available to confirm the existence of a dimeric OMT which is in contrast to the other monomeric OMT's found in Chrysosplenium. Further experiments have shown that the methylquercetin/quercetagetin 3'/5'-O-methyltransferase was an active monomeric enzyme with a molecular weight of 43 kDa. The importance of Ser 286 with regard to enzyme activity and cosubstrate-binding has been highlighted by replacing Ser 286 with various other amino acid residues which resulted in complete loss of activity towards flavonol substrates. It has been proposed that Ser 286 plays a role in maintaining the functionality of S-adenosyl-L-methionine binding site and active site of the enzyme.
   follows step 2
9. 3,7,4'-trimethylquercetin + 2-oxoglutarate + dioxygen => 3,7,4'-trimethylquercetagetin + succinate + CO2 (EC 1.14.11; RXN-13844)
   enzyme: 3,7,4'-trimethylquercetin 6-hydroxylase [Chrysosplenium americanum], encoded by F6H; inhibited by EDTA, 3,7,4'-trimethylquercetagetin (noncompetitive); evidence: PMID 11068865, 15596008. Note: A flavonol 6-hydroxylase activity was identified and purified to near homogeneity from shoot tips of Chrysosplenium americanum. The purification protocol employed both cosubstrate (2-oxoglutarate)-, and immunoaffinity (dioxygenase antibody) chromatography resulting in a purified enzyme free of contaminating enzyme impurities. The monomeric enzyme was able to introduce a 6-hydroxyl group to the A-ring of |345-TRIHYDROXY-37-DIMETHOXYFLAVONE| and 3,7,4'-trimethylquercetin to yield 3,7-dimethylquercetagetin (77% relative activity) and 3,7,4'-trimethylquercetagetin (100%), respectively. Testing a range of polymethylated flavonol substrates indicates the importance of a 7-methoxy group for enzyme activity. It could be demonstrated that the 6-hydroxylation reaction was catalyzed by a 2-oxoglutarate-dependent dioxygenase which followed the reaction mechanism of an ordered TerTer sequence with 2-oxoglutarate binding first, followed by oxygen and the di- or trimethylquercetin and the reversed order at product release. The purified native flavonol 6-hydroxylase was used to obtain a cDNA (partial cds) encoding the flavonol 6-hydroxylase from a Chrysosplenium americanum shoot tip cDNA library. The obtained flavonol 6-hydroxylase (F6H) was recombinantly expressed in prokaryotes (E.coli) and eucaryotes (Komagataella pastoris) to confirm the molecular function. Both recombinant flavonol 6-hydroxylases (bacterial and yeast) confirmed the accepted substrate range of the native enzyme exhibiting high substrate and position specificity. In comparison with related enzymes F6H showed high conservation degrees in the iron and cosubstrate binding motifs but less in other regions which probably reflects differences in substrate specificity. The F6H is a single copy gene in the genome of Chrysosplenium americanum.
   follows step 2

Genes (3): MOMT2, fomt1, F6H
